Organism: Saccharomyces cerevisiae S288C

Components:
1. IMP1 (Mitochondrial inner membrane protease subunit 1, UniProt P28627)
2. IMP2 (Mitochondrial inner membrane protease subunit 2, UniProt P46972)
3. SOM1 (Protein SOM1, mitochondrial, UniProt Q05676)

EC: 3.4.21
Evidence: biological system reconstruction evidence based on inference from background scientific knowledge used in manual assertion (ECO:0005547)

Complex: Mitochondrial inner membrane peptidase complex
Complex Portal accession: CPX-1892
Also called: IMP complex

Processes certain precursor proteins that are exported from the matrix into the inner membrane or the intermembrane space. The two IMP subunits are associated with the inner membrane, and their catalytic sites are exposed to the intermembrane space. The IMP1 and IMP2 proteins both display proteolytic activity and have non-overlapping substrate specificities. IMP1 has been shown to catalyse the maturation of cytochrome oxidase subunit 2, cytochrome b2 and the 32-kDa form of NADH-dependent cytochrome b5 reductase, while IMP2 participates in the second processing step during the maturation of cytochrome c1. SOM1 appears to functions as a molecular chaperone, which binds to specific substrates and directs them to the catalytic site.

Gene Ontology: mitochondrial inner membrane peptidase complex (GO:0042720); endopeptidase activity (GO:0004175); mitochondrial inner membrane (GO:0005743); protein maturation (GO:0051604)